Pathway figure: Biosynthetic pathway from naringenin to SFG in S
Paper: Cloning and Characterization of Naringenin 8-Prenyltransferase, a Flavonoid-Specific Prenyltransferase of Sophora flavescens. Kanako Sasaki, et al. Plant Physiol. 2008 Mar;146(3):1075-1084. PMC2259047, F1

Caption: Biosynthetic pathway from naringenin to SFG in S. flavescens. Two dimethylallylations and a 2′-hydroxylation are involved. Nari, Naringenin; 2′OH, 8DN 2′-hydroxylase; LGDT, LG 2″-dimethylallyltransferase.
